Caption: Life cycle of SARS-CoV-2 and potential medical countermeasures. The positive-sense RNA genome of SARS-CoV2 is encapsulated in a viral envelope studded with four viral structural proteins: spike (S), envelope (E), membrane (M), and nucleocapsid (N). SARS-CoV-2 gains entry into the host cell via binding of the S protein to the cellular receptor angiotensin-converting enzyme 2 (ACE2). Spike glycoprotein rearrangement that primes fusion of viral and host membranes is driven by host proteases (TMPRSS2, cathepsins, HAT, furin, etc.), after which the genome is deposited into the cytoplasm and translation of ORF1a/b ensues. The polyproteins generated from ORF1a/b are cleaved by viral proteases liberating 16 non-structural proteins that guide virus replication. The replication complex is formed on double membrane vesicles, creating both genome-length RNA as well as subgenomic RNAs that encode structure genes S, E, M, and N as well as accessory ORFs that probably play roles in modulating the host response. New virus particles are assembled on membranes derived from the ER–Golgi complex and then transported out of the cell via the secretory pathway. Medical countermeasures are shown in italics adjacent to the viral function they are thought to attack. Convalescent sera and neutralizing monoclonal antibodies should inhibit virus binding to ACE2 and entry. Chloroquine is thought to interrupt entry and/or egress. Protease inhibitors such as lopinavir/ritonavir are thought to prevent polyprotein proteolysis. Nucleoside analogues such as remdesivir and ribavirin are thought to prevent viral RNA synthesis. *Interferons induce the expression of antiviral and immunomodulatory genes that could affect multiple aspects of the virus replication cycle HCQ/CQ, hydroxychloroquine/chloroquine.
Paper: COVID-19: from epidemiology to treatment. J M Pericàs, et al. Eur Heart J. 2020 Jun 7;41(22):2092-2112. PMC7279517, F1
Pathway figure: Life cycle of SARS-CoV-2 and potential medical countermeasures
